One subsystem of iMM904, a genome-scale metabolic model of Saccharomyces cerevisiae S288C: 10 reactions and 11 genes.

- D-Fructose 1,6-bisphosphate + H2O → D-Fructose 6-phosphate + Phosphate in the cytosol. Fructose-bisphosphatase (EC 3.1.3.11), encoded by FBP1.
- Isocitrate → Glyoxylate + Succinate in the cytosol. Isocitrate lyase (EC 4.1.3.1), encoded by ICL1.
- Acetyl-CoA + Glyoxylate + H2O → Coenzyme A + H+ + L-Malate in the peroxisome/glyoxysome. Malate synthase (EC 2.3.3.9), encoded by DAL7 or MLS1.
- H2O + Oxaloacetate + Propanoyl-CoA → 2-Methylcitrate + Coenzyme A + H+ in the mitochondria. 2 methylcitrate synthase (EC 2.3.3.5), encoded by CIT3.
- 2-Methylcitrate ⇌ Methylisocitrate in the mitochondria. Aconitase  mitochondrial, encoded by PDH1.
- Methylisocitrate → Pyruvate + Succinate in the mitochondria. Methylisocitrate lyase (EC 4.1.3.30), encoded by ICL2.
- L-Malate + Nicotinamide adenine dinucleotide → CO2 + Nicotinamide adenine dinucleotide - reduced + Pyruvate in the mitochondria. Malic enzyme  NAD   mitochondrial (EC 1.1.1.38, 1.1.1.39), encoded by MAE1.
- L-Malate + Nicotinamide adenine dinucleotide phosphate → CO2 + Nicotinamide adenine dinucleotide phosphate - reduced + Pyruvate in the mitochondria. Malic enzyme  NADP   mitochondrial (EC 1.1.1.40), encoded by MAE1.
- ATP + Bicarbonate + Pyruvate → ADP + H+ + Oxaloacetate + Phosphate in the cytosol. Pyruvate carboxylase (EC 6.4.1.1), encoded by PYC1 or PYC2.
- ATP + Oxaloacetate → ADP + CO2 + Phosphoenolpyruvate in the cytosol. Phosphoenolpyruvate carboxykinase (EC 4.1.1.49), encoded by PCK1.

Subsystem: Anaplerotic reactions